Model describing dynamics of intracellular signaling pathways essential for the induction of late LTP
Modeling Suggests Combined-Drug Treatments for Disorders Impairing Synaptic Plasticity via Shared Signaling Pathways. Paul Smolen, et al. J Comput Neurosci. ;49(1):37-56. PMC7878405, F2

Stimuli are represented by simultaneous brief elevations of synaptic Ca2+, nuclear Ca2+, and cAMP. The rate of activation of Raf, upstream of ERK, is also briefly elevated. These elevations activate CaMKII, CaMKIV, PKA, and ERK→RSK. CaMKII, ERK, and PKA each phosphorylate a site of a synaptic tag. New pathways in this model as compared to are denoted by orange arrows, and ellipse. CaMKII, PKA, and ERK converge (orange ellipse) to induce synthesis of PKMζ. PKA, ERK, and CaMKIV each phosphorylate a site on a transcription factor (TF) or co-activator, with PKA and RSK additively phosphorylating a CREB site. These phosphorylations drive sequential histone acetylations necessary for gene induction. Gene induction is represented by increase of a plasticity-related protein, C/EBP, and by induction of BDNF, which feeds back to activate the Raf -> ERK pathway. Synthesized intracellular BDNF is released upon LTP induction, elevating extracellular BDNF, which activates the Ras→ERK pathway. Increased TAG, C/EBP, and PKMζ converge to increase a synaptic weight W. A slow time constant for W yields L-LTP persistence for several days.
